Target: DMRTC2
Organism: Homo sapiens
Identifier: Q8IXT2
Protein name: Doublesex- and mab-3-related transcription factor C2

Regulation collected from pathway and interaction resources:
E2F4 (Transcription factor E2F4) regulates transcription of DMRTC2 [HTRIdb; PMID 17531812]

Intercellular roles and location: intracellular